MNXR166555: Lactose galactohydrolase

Reaction: beta-D-galactose + beta-D-glucose = beta-lactose + H2O
Mass and charge balanced.
Compounds:
- beta-D-galactose (MNXM112; chebi:27667), C6H12O6, charge 0, SMILES OC[C@H]1O[C@@H](O)[C@H](O)[C@@H](O)[C@H]1O
- beta-D-glucose (MNXM1364060; chebi:15903), C6H12O6, charge 0, SMILES OC[C@H]1O[C@@H](O)[C@H](O)[C@@H](O)[C@@H]1O
- beta-lactose (MNXM734837; chebi:36218), C12H22O11, charge 0, SMILES OC[C@H]1O[C@@H](O[C@H]2[C@H](O)[C@@H](O)[C@H](O)O[C@@H]2CO)[C@H](O)[C@@H](O)[C@H]1O
- H2O (WATER; mnx:WATER), H2O, charge 0, SMILES [H]O[H]
EC numbers: 3.2.1.108 (lactase)

The same reaction in each source database:
- Rhea 28659: beta-lactose + H2O = beta-D-galactose + beta-D-glucose
- ModelSEED rxn15136 (Lactose galactohydrolase; R01100): H2O + beta-Lactose = beta-D-Glucose + beta D-Galactose
